Regulon: Rv0474 regulon
Species: Mycobacterium tuberculosis H37Rv
Database: CoryneRegNet 7
Regulator gene: HTH-type transcriptional regulator

Activated targets (1):
- Rv0474, HTH-type transcriptional regulator: experimental (Minch et al. 2015), PMID 25581030
